# lipopolysaccharide O-acetyltransferase
KEGG ortholog K08280
Symbol: wbbJ
EC: 2.3.1.-

[Genes in model organisms]
  Escherichia coli K-12 MG1655: wbbJ
